# Peptide + H2O <=> L-Proline + Peptide
KEGG reaction R00135

Equation
Peptide + H2O <=> L-Proline + Peptide

Compounds
  H2O (C00001, H2O)
  Peptide (C00012, C2H4NO2R(C2H2NOR)n)
  L-Proline (C00148, C5H9NO2)

Pathways
  Arginine and proline metabolism (map00330)
  Metabolic pathways (map01100)

Enzymes
  prolyl aminopeptidase (EC 3.4.11.5)

Orthologs
  proline iminopeptidase (pip, K01259): Arabidopsis PIP
  cytosol aminopeptidase (LAP3, K11142): human LAP3
